L-tryptophan + ATP = L-tryptophyl-5'-AMP + diphosphate
Rhea reaction RHEA:61792

Left side:
- L-tryptophan [L-tryptophan zwitterion]: CHEBI:57912; formula C11H12N2O2, charge 0; SMILES [NH3+][C@@H](Cc1c[nH]c2ccccc12)C(=O)[O-]
- ATP [ATP(4−)]: CHEBI:30616; formula C10H12N5O13P3, charge -4; SMILES Nc1ncnc2c1ncn2[C@@H]1O[C@H](COP(=O)([O-])OP(=O)([O-])OP(=O)([O-])[O-])[C@@H](O)[C@H]1O
Right side:
- L-tryptophyl-5'-AMP [L-tryptophyl-AMP(1−)]: CHEBI:144939; formula C21H23N7O8P, charge -1; SMILES Nc1ncnc2c1ncn2[C@@H]1O[C@H](COP(=O)([O-])OC(=O)[C@@H](N)Cc2c[nH]c3ccccc23)[C@@H](O)[C@H]1O
- diphosphate [diphosphate(3−)]: CHEBI:33019; formula HO7P2, charge -3; SMILES O=P([O-])([O-])OP(=O)([O-])O
Reaction SMILES (left to right): [NH3+][C@@H](CC1=CNC2=C1C=CC=C2)C(=O)[O-].NC1=NC=NC2=C1N=CN2[C@@H]1O[C@H](COP(=O)([O-])OP(=O)([O-])OP(=O)([O-])[O-])[C@@H](O)[C@H]1O>>NC1=NC=NC2=C1N=CN2[C@@H]1O[C@H](COP(=O)([O-])OC(=O)[C@@H](N)CC2=CNC3=C2C=CC=C3)[C@@H](O)[C@H]1O.O=P([O-])([O-])OP(=O)([O-])O
Status: approved, chemically balanced.
Cross-references: MetaCyc RXN-19475; KEGG R12782
Comment: RHEA:61792 part of RHEA:61788

Literature: PMID:23437232
